A drug group

The drug group described above: Rigosertib
KEGG drug group DG01416

Members:
D10154  Rigosertib (USAN)
D10155  Rigosertib sodium (JAN/USAN)
